nucleoside-triphosphate-aldose-1-phosphate nucleotidyltransferase
EC 2.7.7.28
Class: Transferases > Transferring phosphorus-containing groups > Nucleotidyltransferases
Systematic name: NTP:alpha-D-aldose-1-phosphate nucleotidyltransferase
Also called: NDP hexose pyrophosphorylase; hexose 1-phosphate nucleotidyltransferase; hexose nucleotidylating enzyme; nucleoside diphosphohexose pyrophosphorylase; hexose-1-phosphate guanylyltransferase; GTP:alpha-D-hexose-1-phosphate guanylyltransferase; GDP hexose pyrophosphorylase; guanosine diphosphohexose pyrophosphorylase; nucleoside-triphosphate-hexose-1-phosphate nucleotidyltransferase; NTP:hexose-1-phosphate nucleotidyltransferase

[Reaction]
nucleoside triphosphate + alpha-D-aldose 1-phosphate = diphosphate + NDP-hexose

[Reactions in KEGG]
Nucleoside triphosphate + alpha-D-Aldose 1-phosphate <=> Diphosphate + NDP-hexose (R03149)
GTP + alpha-D-Hexose 1-phosphate <=> Diphosphate + GDPhexose (R03318)

[Substrates]
nucleoside triphosphate; alpha-D-aldose 1-phosphate

[Products]
diphosphate; NDP-hexose

[Comment]
In decreasing order of activity, guanosine, inosine and adenosine diphosphate hexoses are substrates in the reverse reaction, with either glucose or mannose as the sugar.

[History]
EC 2.7.7.28 created 1972, modified 2004 (EC 2.7.7.29 created 1972, incorporated 2004)

[References]
Verachtert H et al. Purification and properties of guanosine diphosphate hexose pyrophosphorylase from mammalian tissues. J Biol Chem 241:2007-13 (1966) PMID:5946626
Hansen RG et al. GDP-hexose pyrophosphorylase from liver. Methods Enzymol 8:269-271 (1966)
